MNXR141460: NADH peroxidase

Reaction: NADH + pyrroloquinoline quinone = pyrroloquinoline semiquinone + NAD(+)
Not balanced or not checked.
EC numbers: 1.11.1.1 (NADH peroxidase)

The same reaction in each source database:
- SABIO-RK 11197: NADH + H+ + PQQ = NAD+ + PQQH
